# SIRT4
Organism: Homo sapiens
Identifier: Q9Y6E7
Protein name: NAD-dependent protein lipoamidase sirtuin-4, mitochondrial

Regulation collected from pathway and interaction resources:
- AR (Androgen receptor) regulates transcription of SIRT4 [HTRIdb; PMID 20610535]
- ATF2 (Cyclic AMP-dependent transcription factor ATF-2) represses transcription of SIRT4 [SIGNOR; PMID 33861966]
- ATF4 (Cyclic AMP-dependent transcription factor ATF-4) induces transcription of SIRT4 [ExTRI, NTNU.Curated; PMID 23663782]
- FOXP3 (Forkhead box protein P3) regulates transcription of SIRT4 [HTRIdb; PMID 20554955]
- hsa-miR-130b* targets the mRNA of SIRT4 [miRTarBase; PMID 34272822]
- hsa-miR-503 targets the mRNA of SIRT4 [miRTarBase; PMID 37664468]
- Small molecules without a cited paper, each acts on SIRT4: 6918837 [CancerDrugsDB]

Intercellular roles and location: intracellular, receptor
SIGNOR pathways: Glutamine metabolism